MNXR206222: reaction in the MetaNetX namespace

Reaction: 2-Stearoylglycerophosphocholine [side 1] + H(+) [side 2] + ADP [side 2] + phosphate [side 2] = 2-Stearoylglycerophosphocholine [side 2] + ATP [side 2] + H2O [side 2]
Mass and charge balanced. Transport between compartments.
Compounds:
- 2-Stearoylglycerophosphocholine (MNXM1582928; vmhM:pchol2ste_hs)
- H(+) (MNXM1; mnx:PROTON), H, charge 1, SMILES [H+]
- ADP (MNXM40333; chebi:456216), C10H12N5O10P2, charge -3, SMILES NC1=NC=NC2=C1N=CN2[C@@H]1O[C@H](COP(=O)([O-])OP(=O)([O-])[O-])[C@@H](O)[C@H]1O
- phosphate (MNXM9; chebi:43474), HO4P, charge -2, SMILES [H]OP(=O)([O-])[O-]
- ATP (MNXM3; chebi:30616), C10H12N5O13P3, charge -4, SMILES NC1=NC=NC2=C1N=CN2[C@@H]1O[C@H](COP(=O)([O-])OP(=O)([O-])OP(=O)([O-])[O-])[C@@H](O)[C@H]1O
- H2O (WATER; mnx:WATER), H2O, charge 0, SMILES [H]O[H]

The same reaction in each source database:
- VMH PCHOL2STE_HSABCt: Water [cytosol] + ATP [cytosol] + 2-Stearoylglycerophosphocholine [cytosol] => h [cytosol] + ADP [cytosol] + hydrogenphosphate [cytosol] + 2-Stearoylglycerophosphocholine [extracellular]
